Organism: Bacteroides thetaiotaomicron VPI-5482
Source: RegPrecise 3
Regulator type: Transcription factor
Regulation mode: repressor
Size: 5 genes in 1 operons
Method: comparative genomics reconstruction; positions are relative to the first gene's start codon

Regulated operons:
Operon susC2-susD2-susE2-dexA-gaa
  Sites: AAATCCACTACTTTTTTAGC at -186 (score 6.1); TAAACCACTATATTTTTGCT at -109 (score 5.9)
  susC2 (BT3090): SusC2, outer membrane protein involved in starch binding
  susD2 (BT3089): SusD2, outer membrane protein involved in starch binding
  susE2 (BT3088): Outer membrane protein SusE2
  dexA (BT3087): Dextranase (EC 3.2.1.11)
  gaa (BT3086): Glucan 1,3-alpha-glucosidase (EC 3.2.1.84)

Regulon: SusR2 regulon
Biological process: Starch utilization
Regulator family: [Other]
Regulator locus tag: BT3091
Regulog: SusR2 - Bacteroidaceae
